Transcription factor: XRCC6 (X-ray repair cross complementing 6)
Species: Homo sapiens
Database: OmniPath curated transcription factor targets

Targets, with the resources that list them (3):
- CD40 (CD40 molecule): TRRUST; PMID 17031478
- ERBB2 (erb-b2 receptor tyrosine kinase 2): TRRUST; PMID 22899247
- VIM (vimentin): PAZAR; PMID 10777586
